Wnt signaling - Q neuroblast migration
Organism: Caenorhabditis elegans. WikiPathways WP2888.
Classified as: Wnt signaling pathway

One of the functions of the Wnt-signaling pathway in the nematode Caenorhabditis elegans (C. elegans) is to control the proper anterior-posterior axis migration of descendants of the QL and QR neuroblasts. In wild type animals, Wnt signaling is activated in the QL neuroblast to induce expression of the Hox gene mab-5 resulting in the appropriate posterior migration of QL descendants. Any disruption in the Wnt signaling pathway leading to mab-5 expression results in erroneous anterior migration of QL neuroblast descendants.

Interactions:
- MIG-14/MOM-3 Porcupine [signaling cell] stimulates EGL-20/Wnt [signaling cell] (PMID 8898225, 12210516)
- EGL-20/Wnt [signaling cell] => EGL-20/Wnt (PMID 8898225)
- EGL-20/Wnt stimulates MIG-1/Frizzled [ql neuroblast] (PMID 12210516)
- EGL-20/Wnt stimulates LIN-17/Frizzled [ql neuroblast] (PMID 12210516)
- MIG-1/Frizzled [ql neuroblast] stimulates MIG-5 [ql neuroblast] (PMID 3308403, 8898225)
- MIG-5 [ql neuroblast] -| PRY-1 [ql neuroblast] (PMID 12210516, 12023307, 17601533)
- PRY-1 [ql neuroblast] -| BAR-1/ beta-Catenin [ql neuroblast] (dashed line)
- BAR-1/ beta-Catenin [ql neuroblast] stimulates mab-5/Hox [nucleus] (PMID 9834184)
- mab-5/Hox [nucleus] => MAB-5/Hox [ql neuroblast]
- MAB-5/Hox [ql neuroblast] stimulates Posterior migration (PMID 3731276, 1346230, 8898225)
- LIN-17/Frizzled [ql neuroblast] stimulates MIG-5 [ql neuroblast] (PMID 1363076, 8898225)
- PRY-1 [qr neuroblast] -| BAR-1/ beta-Catenin [qr neuroblast] (PMID 12023307, 17601533, 9834184)
- BAR-1/ beta-Catenin [qr neuroblast] stimulates mab-5/Hox [nucleus] (dashed line)
- mab-5/Hox [nucleus] => MAB-5/Hox [qr neuroblast] (dashed line)

Genes and proteins (8): mab-5, egl-20, mig-1, pry-1, lin-17, mig-14, mig-5, bar-1

Diagram labels: Signaling cell; QL neuroblast; QR neuroblast; Nucleus; Anterior migration
Literature for components:
- EGL-20/Wnt: PMID 8898225
References:
- Maloof JN et al. (1999) A Wnt signaling pathway controls hox gene expression and neuroblast migration in C. elegans. Development. PMID 9834184
- Hedgecock EM et al. (1987) Genetics of cell and axon migrations in Caenorhabditis elegans. Development. PMID 3308403
- Way JC et al. (1992) Regulation of anterior cell-specific mec-3 expression during asymmetric cell division in C. elegans. Dev Dyn. PMID 1363076
- Kenyon C (1986) A gene involved in the development of the posterior body region of C. elegans. Cell. PMID 3731276
- Korswagen HC et al. (2002) The Axin-like protein PRY-1 is a negative regulator of a canonical Wnt pathway in C. elegans. Genes Dev. PMID 12023307
- Korswagen HC (2002) Canonical and non-canonical Wnt signaling pathways in Caenorhabditis elegans: variations on a common signaling theme. Bioessays. PMID 12210516
- Salser SJ et al. (1992) Activation of a C. elegans Antennapedia homologue in migrating cells controls their direction of migration. Nature. PMID 1346230
- Harris J et al. (1996) Neuronal cell migration in C. elegans: regulation of Hox gene expression and cell position. Development. PMID 8898225
- Oosterveen T et al. (2007) Two functionally distinct Axin-like proteins regulate canonical Wnt signaling in C. elegans. Dev Biol. PMID 17601533